Text mining of the figure suggests these Homo sapiens genes: KLHL27, FAS, FES

Caption: Ferredoxin’s role in the metabolism of the apicoplast. Metabolites/compounds are in italics; enzymes in brown. The model of the TgFd–TgFNR complex is derived from (). The electron flow from TgFd to TgIspG/TgIspH and TgLipA (marked as Fe-S-containing proteins by ball-and-stick images) starts from NADPH via TgFNR. The possible involvement of TgFd as reductant for sulfur and/or iron in the synthesis of Fe-S clusters (, ) is indicated, as well as scavenging of host IPP and its synthesis inhibition by atorvastatin. FASII, fatty acid synthesis type II; Fd, ferredoxin; FNR, Fd NADP+ reductase; HMBPP, 1-hydroxy-2-methyl-2-butenyl 4-diphosphate; IPP, isopentenyl diphosphate; LipA, lipoic acid synthase; MEcPP, 2-C-methyl-D-erythritol 2,4-cyclodiphosphate; MVA, mevalonate; PDH, pyruvate dehydrogenase; SAM, S-adenosyl methionine.
Paper: Toxoplasma gondii apicoplast-resident ferredoxin is an essential electron transfer protein for the MEP isoprenoid-biosynthetic pathway. Stephanie Henkel, et al. J Biol Chem. 2022 Jan;298(1):101468. PMC8717598, F1
Pathway figure: Toxoplasma gondii apicoplast-resident ferredoxin is an essential electron transfer protein for the MEP isoprenoid-biosynthetic pathway
